Organism: Homo sapiens

Complexes listed under this subunit:
Interleukin-6 antagonist complex: [this subunit] x2 [ComplexPortal, PDB; PMID 14755292, 8702737, 8083235, 12235153; PDB:4cni, PDB:4ni9]

Subunit: IL6